# The Putative K+ Channel Protein (K+Ch) Family (TC 9.B.310)

Transporter Classification Database family. Class 9: Incompletely Characterized Transport Systems; subclass 9.B: Putative transport proteins.

The Putative K+ Channel Protein (K+Ch) Family A viral protein of 100 aas and 2 TMSs represent the founding member of this family. ORF A201L from chlorovirus NY-2A (accession #YP_001497468.1) was able to rescue a yeast mutant that lacked K+ uptake porters and channels. The results of these experiments suggested that this protein has K+ channel activity (Greiner et al. 2018). The positive rescue of growth by ORF A201L can be interpreted as evidence for a channel function for this protein. However, the electrophysiological characterization in HEK293 cells did not result in a robust K+ channel function (Greiner et al. 2018).